Mutation-caused aberrant PDYN to transport of calcium
KEGG network element N00971, Homo sapiens
Type: Variant

## Definition
PDYN* -> NMDAR -> Ca2+

## Steps
1) PDYN* activates NMDAR (GRIN1+(GRIN2A, GRIN2B, GRIN2C, GRIN2D)).
2) NMDAR leads to Ca2+ (Calcium cation).

## Variants
5173v1 (PDYN*)  PDYN mutation

## Metabolites
Calcium cation (C00076)

## Genes
PDYN; prodynorphin (GeneID 5173)
GRIN1; glutamate ionotropic receptor NMDA type subunit 1 (GeneID 2902)
GRIN2A; glutamate ionotropic receptor NMDA type subunit 2A (GeneID 2903)
GRIN2B; glutamate ionotropic receptor NMDA type subunit 2B (GeneID 2904)
GRIN2C; glutamate ionotropic receptor NMDA type subunit 2C (GeneID 2905)
GRIN2D; glutamate ionotropic receptor NMDA type subunit 2D (GeneID 2906)

## Network maps
Spinocerebellar ataxia (nt06462)
Pathways of neurodegeneration (nt06466)

## Pathways
Spinocerebellar ataxia (hsa05017)

## Diseases
Spinocerebellar ataxia (SCA) (H00063)

## References
Smeets CJ et al. Elevated mutant dynorphin A causes Purkinje cell loss and motor dysfunction in spinocerebellar ataxia type 23. Brain 138:2537-52 (2015) doi:10.1093/brain/awv195
